Signalling family: Signaling by Noradrenaline
Organism: Homo sapiens
Source: CellPhoneDB v5

Ligand -> receptor pairs (+ joins subunits):
Noradrenaline (made or released through DBH+SLC18A1) -> ADRB2 (ligand-receptor)
Noradrenaline (made or released through DBH+SLC18A1) -> ADRB1 (ligand-receptor)
Noradrenaline (made or released through DBH+SLC18A1) -> ADRA2A (ligand-receptor)
Noradrenaline (made or released through DBH+SLC18A1) -> ADRB3 (ligand-receptor)
Noradrenaline (made or released through DBH+SLC18A1) -> ADRA2B (ligand-receptor)
Noradrenaline (made or released through DBH+SLC18A1) -> ADRA2C (ligand-receptor)
Noradrenaline (made or released through DBH+SLC18A1) -> ADRA1D (ligand-receptor)
Noradrenaline (made or released through DBH+SLC18A1) -> ADRA1A (ligand-receptor)
Noradrenaline (made or released through DBH+SLC18A1) -> ADRA1B (ligand-receptor)
Noradrenaline (made or released through DBH+SLC18A2) -> ADRB2 (ligand-receptor)
Noradrenaline (made or released through DBH+SLC18A2) -> ADRB1 (ligand-receptor)
Noradrenaline (made or released through DBH+SLC18A2) -> ADRA2A (ligand-receptor)
Noradrenaline (made or released through DBH+SLC18A2) -> ADRB3 (ligand-receptor)
Noradrenaline (made or released through DBH+SLC18A2) -> ADRA2B (ligand-receptor)
Noradrenaline (made or released through DBH+SLC18A2) -> ADRA2C (ligand-receptor)
Noradrenaline (made or released through DBH+SLC18A2) -> ADRA1D (ligand-receptor)
Noradrenaline (made or released through DBH+SLC18A2) -> ADRA1A (ligand-receptor)
Noradrenaline (made or released through DBH+SLC18A2) -> ADRA1B (ligand-receptor)
Noradrenaline (made or released through DBH+SLC6A2) -> ADRB2 (ligand-receptor)
Noradrenaline (made or released through DBH+SLC6A2) -> ADRB1 (ligand-receptor)
Noradrenaline (made or released through DBH+SLC6A2) -> ADRA2A (ligand-receptor)
Noradrenaline (made or released through DBH+SLC6A2) -> ADRB3 (ligand-receptor)
Noradrenaline (made or released through DBH+SLC6A2) -> ADRA2B (ligand-receptor)
Noradrenaline (made or released through DBH+SLC6A2) -> ADRA2C (ligand-receptor)
Noradrenaline (made or released through DBH+SLC6A2) -> ADRA1D (ligand-receptor)
Noradrenaline (made or released through DBH+SLC6A2) -> ADRA1A (ligand-receptor)
Noradrenaline (made or released through DBH+SLC6A2) -> ADRA1B (ligand-receptor)

Ligand-side genes: DBH (Dopamine beta-hydroxylase); SLC18A1 (Chromaffin granule amine transporter); SLC18A2 (Synaptic vesicular amine transporter); SLC6A2 (Sodium-dependent noradrenaline transporter)
Receptor genes: ADRA1A (Alpha-1A adrenergic receptor); ADRA1B (Alpha-1B adrenergic receptor); ADRA1D (Alpha-1D adrenergic receptor); ADRA2A (Alpha-2A adrenergic receptor); ADRA2B (Alpha-2B adrenergic receptor); ADRA2C (Alpha-2C adrenergic receptor); ADRB1 (Beta-1 adrenergic receptor); ADRB2 (Beta-2 adrenergic receptor); ADRB3 (Beta-3 adrenergic receptor)